Organism: Homo sapiens
Source: DisGeNet, disease

Members (3):
- SDHB, SDHC, SDHD

Category: PARAGANGLIOMA AND GASTRIC STROMAL SARCOMA